Regulon: manR regulon
Species: Bacillus subtilis subsp. subtilis str. 168
Database: Abasy Atlas
Regulator gene: BSU12000, transcriptional DNA-binding activator

Activated targets (4):
- manP (BSU12010), PTS system mannose-specific EIIBCA component: weak evidence
- manA (BSU12020), mannose-6-phosphate isomerase ManA: weak evidence
- manR (BSU12000), transcriptional regulator ManR: weak evidence
- yjdF (BSU12030), hypothetical protein: weak evidence
